MNXR120602: reaction in the MetaNetX namespace

Reaction: acetyl-CoA (MNXM1104266) + 15-O-deacetylcalonectrin (MNXM164060) = CoA (MNXM727276) + calonectrin (MNXM727280)
Mass and charge balanced.
Compounds:
- acetyl-CoA (MNXM1104266; chebi:57288), C23H34N7O17P3S, charge -4, SMILES CC(=O)SCCNC(=O)CCNC(=O)[C@H](O)C(C)(C)COP(=O)([O-])OP(=O)([O-])OC[C@H]1O[C@@H](N2C=NC3=C2N=CN=C3N)[C@H](O)[C@@H]1OP(=O)([O-])[O-]
- 15-O-deacetylcalonectrin (MNXM164060; seedM:cpd34398), C17H24O5, charge 0, SMILES CC(=O)O[C@@H]1C[C@@]2(C)C3(CO3)[C@@H]1O[C@@H]1C=C(C)CC[C@@]12CO
- CoA (MNXM727276; chebi:57287), C21H32N7O16P3S, charge -4, SMILES CC(C)(COP(=O)([O-])OP(=O)([O-])OC[C@H]1O[C@@H](N2C=NC3=C2N=CN=C3N)[C@H](O)[C@@H]1OP(=O)([O-])[O-])[C@@H](O)C(=O)NCCC(=O)NCCS
- calonectrin (MNXM727280; seedM:cpd32403), C19H26O6, charge 0, SMILES CC(=O)OC[C@]12CCC(C)=C[C@H]1O[C@@H]1[C@H](OC(C)=O)C[C@@]2(C)C12CO2
EC numbers: 2.3.1

The same reaction in each source database:
- MetaCyc RXN-17037: 15-decalonectrin + acetyl-CoA => calonectrin + coenzyme A
- ModelSEED rxn44009: Acetyl-CoA + 15-O-deacetylcalonectrin = CoA + calonectrin
